C1z-C1z:C1z+*-*+C1z:C1a+C1a+C1x-C1a+C1a+C1x; C1z-C1z:C1z+*-*+O2x:C1a+C1x+C5a-C1a+C1x+C1z; C5a-C1z:*-C1z:C1z+C2b+O5a-C1z+C2b+O2x; O5a-O2x:*-C1z:C5a-C1z
KEGG reaction class RC02020 (atom-type changes at the reaction centre, the different atoms and the matched atoms)

Substrate-product pairs
- Antheraxanthin / Capsanthin

Reactions
- Antheraxanthin <=> Capsanthin (R07321)

Pathways
- Carotenoid biosynthesis (rn00906)
- Biosynthesis of secondary metabolites (rn01110)

Orthologs
- capsanthin/capsorubin synthase [EC:5.3.99.8] (K14593)
